Galactose (cpd00108) in ModelSEED biochemistry

formula C6H12O6, charge 0, mass 180.0; SMILES OC[C@H]1OC(O)[C@H](O)[C@@H](O)[C@H]1O; InChIKey WQZGKKKJIJFFOK-SVZMEOIVSA-N

Synonyms: aldehydo-D-galactose; D-(+)-Galactose; D-Galactopyranose; D-Galactose; D-galactopyranose; GALC; WURCS=2.0/1,1,0/[a2112h-1x_1-5]/1/

KEGG C00124; MetaCyc CPD-15590, D-galactopyranose; ChEBI 4139; BiGG gal

Formed in:
- NADH + Dulcose => NAD + 3 H+ + Galactose (rxn00809, EC 1.1.1.21)
- NADPH + Dulcose => NADP + 3 H+ + Galactose (rxn00811, EC 1.1.1.21)
- H2O + LACT => D-Glucose + Galactose (rxn00816, EC 3.2.1.108, 3.2.1.23)
- H2O + Melibiose => D-Glucose + Galactose (rxn00817, EC 3.2.1.22)
- H2O + Melitose <=> Sucrose + Galactose (rxn00818, EC 3.2.1.22)
- H2O + Galactosylglycerol <=> Glycerol + Galactose (rxn00819, EC 3.2.1.22)
- H2O + Galactinol <=> Galactose + L-Inositol (rxn00890, EC 3.2.1.22)
- H2O + Epimelibiose <=> Galactose + D-Mannose (rxn00977, EC 3.2.1.22)
- H2O + Cerebroside <=> Galactose + Ceramide (rxn01091, EC 3.2.1.46, 3.2.1.62)
- H2O + Melibiitol <=> Galactose + Sorbitol (rxn02093, EC 3.2.1.22)
- H2O + D-Galactosyl-D-galactosyl-D-glucosyl-N-acylsphingosine <=> Galactose + LacCer (rxn02492, EC 3.2.1.47)
- H2O + Stachyose <=> Galactose + Melitose (rxn02596, EC 3.2.1.22)
- H2O + CPD-19631 <=> Galactose + GA2 (rxn03462, EC 3.2.1.23)
- H2O + Manninotriose <=> Galactose + Melibiose (rxn03838, EC 3.2.1.22)
- H2O [inside] + ATP [inside] + Galactose [outside] => ADP [inside] + Phosphate [inside] + H+ [inside] + Galactose [inside] (rxn05162)
- H+ [outside] + Galactose [outside] <=> H+ [inside] + Galactose [inside] (rxn05566)
- H2O => Galactose (rxn05929, EC 3.2.1.145, 3.2.1.23)
- H2O => D-Glucose + Galactose (rxn07039, EC 3.2.1.108, 3.2.1.20)
- H2O => Galactose + L-Inositol (rxn07041, EC 3.2.1.22)
- H2O => Galactose + D-Mannose (rxn07062, EC 3.2.1.22)
- H2O + D-Galactose 1-phosphate <=> Phosphate + Galactose (rxn08571, EC 3.1.3.10, 3.1.3.94)
- beta D-Galactose <=> Galactose (rxn08582, EC 5.1.3.3)
- Galactose [inside] <=> Galactose [outside] (rxn08585)
- H2O + Galactose oligosaccharide <=> H+ + Galactose (rxn09984, EC 3.2.1.22)
- H+ [outside] + Galactose [outside] <=> H+ [inside] + Galactose [inside] (rxn11099)
- H2O + LacCer <=> Galactose + Glucocerebroside (rxn11567, EC 3.2.1.23)
- H2O + Digalactosylceramide <=> Galactose + Cerebroside (rxn11587, EC 3.2.1.22)
- H2O + DGDG <=> Galactose + MGDG (rxn11609, EC 3.2.1.22)
- H2O + GM1 <=> Galactose + GM2 (rxn11612, EC 3.2.1.23)
- H2O + Trihexosylceramide <=> Galactose + LacCer (rxn11988, EC 3.2.1.22, 3.2.1.47)
- H2O + LACT <=> Galactose + alpha-D-Glucose (rxn15230, EC 3.2.1.108, 3.2.1.23)
- H2O + G13032 <=> Galactose + G06780 (rxn31348, EC 3.2.1.23)
- H2O + Melibiose <=> D-Glucose + Galactose (rxn31367, EC 3.2.1.20, 3.2.1.22)
- H2O + Melibiose <=> Galactose + alpha-D-Glucose (rxn31411)
- H2O + (Gal)3(GlcNAc)2(S)2 <=> Galactose + (Gal)2(GlcNAc)2(S)2 (rxn31532)
- H2O + Melibiose <=> Galactose + beta-D-Glucose (rxn34776)
- H2O + Digalactosyldiacylglycerol (1-(9Z)-octadecenoyl,2-hexadecanoyl, 18:1(9Z)/16:0) <=> Galactose + Monogalactosyldiacylglycerol (1-(9Z)-octadecenoyl,2-hexadecanoyl, 18:1(9Z)/16:0) (rxn34898)
- H2O + Digalactosyldiacylglycerol (1-(9Z)-octadecenoyl,2-(7Z)-hexadecenoyl, 18:1(9Z)/16:1(7Z)) <=> Galactose + Monogalactosyldiacylglycerol (1-(9Z)-octadecenoyl,2-(7Z)-hexadecenoyl, 18:1(9Z)/16:1(7Z)) (rxn34899)
- H2O + Digalactosyldiacylglycerol (1-(9Z)-octadecenoyl,2-(9Z)-hexadecenoyl, 18:1(9Z)/16:1(9Z)) <=> Galactose + Monogalactosyldiacylglycerol (1-(9Z)-octadecenoyl,2-(9Z)-hexadecenoyl, 18:1(9Z)/16:1(9Z)) (rxn34900)
- H2O + Digalactosyldiacylglycerol (1-(9Z)-octadecenoyl,2-(7Z,10Z)-hexadecadienoyl, 18:1(9Z)/16:2(7Z,10Z)) <=> Galactose + Monogalactosyldiacylglycerol (1-(9Z)-octadecenoyl,2-(7Z,10Z)-hexadecadienoyl, 18:1(9Z)/16:2(7Z,10Z)) (rxn34901)
- H2O + Digalactosyldiacylglycerol (1-(9Z)-octadecenoyl,2-(7Z,10Z,13Z)-hexadecatrienoyl, 18:1(9Z)/16:3(7Z,10Z,13Z)) <=> Galactose + Monogalactosyldiacylglycerol (1-(9Z)-octadecenoyl,2-(7Z,10Z,13Z)-hexadecatrienoyl, 18:1(9Z)/16:3(7Z,10Z,13Z)) (rxn34902)
- H2O + Digalactosyldiacylglycerol (1-(9Z,12Z)-octadecadienoyl,2-hexadecanoyl, 18:2(9Z,12Z)/16:0) <=> Galactose + Monogalactosyldiacylglycerol (1-(9Z,12Z)-octadecadienoyl,2-hexadecanoyl, 18:2(9Z,12Z)/16:0) (rxn34903)
- H2O + Digalactosyldiacylglycerol (1-(9Z,12Z)-octadecadienoyl,2-(7Z)-hexadecenoyl, 18:2(9Z,12Z)/16:1(7Z)) <=> Galactose + Monogalactosyldiacylglycerol (1-(9Z,12Z)-octadecadienoyl,2-(7Z)-hexadecenoyl, 18:2(9Z,12Z)/16:1(7Z)) (rxn34904)
- H2O + Digalactosyldiacylglycerol (1-(9Z,12Z)-octadecadienoyl,2-(9Z)-hexadecenoyl, 18:2(9Z,12Z)/16:1(9Z)) <=> Galactose + Monogalactosyldiacylglycerol (1-(9Z,12Z)-octadecadienoyl,2-(9Z)-hexadecenoyl, 18:2(9Z,12Z)/16:1(9Z)) (rxn34905)
- H2O + Digalactosyldiacylglycerol (1-(9Z,12Z)-octadecadienoyl,2-(7Z,10Z)-hexadecadienoyl, 18:2(9Z,12Z)/16:2(7Z,10Z)) <=> Galactose + Monogalactosyldiacylglycerol (1-(9Z,12Z)-octadecadienoyl,2-(7Z,10Z)-hexadecadienoyl, 18:2(9Z,12Z)/16:2(7Z,10Z)) (rxn34906)
- H2O + Digalactosyldiacylglycerol (1-(9Z,12Z)-octadecadienoyl,2-(4Z,7Z,10Z)-hexadecatrienoyl, 18:2(9Z,12Z)/16:3(4Z,7Z,10Z)) <=> Galactose + Monogalactosyldiacylglycerol (1-(9Z,12Z)-octadecadienoyl,2-(4Z,7Z,10Z)-hexadecatrienoyl, 18:2(9Z,12Z)/16:3(4Z,7Z,10Z)) (rxn34907)
- H2O + Digalactosyldiacylglycerol (1-(9Z,12Z)-octadecadienoyl,2-(7Z,10Z,13Z)-hexadecatrienoyl, 18:2(9Z,12Z)/16:3(7Z,10Z,13Z)) <=> Galactose + Monogalactosyldiacylglycerol (1-(9Z,12Z)-octadecadienoyl,2-(7Z,10Z,13Z)-hexadecatrienoyl, 18:2(9Z,12Z)/16:3(7Z,10Z,13Z)) (rxn34908)
- H2O + Digalactosyldiacylglycerol (1-(9Z,12Z,15Z)-octadecatrienoyl,2-hexadecanoyl, 18:3(9Z,12Z,15Z)/16:0) <=> Galactose + Monogalactosyldiacylglycerol (1-(9Z,12Z,15Z)-octadecatrienoyl,2-hexadecanoyl, 18:3(9Z,12Z,15Z)/16:0) (rxn34909)
- H2O + Digalactosyldiacylglycerol (1-(9Z,12Z,15Z)-octadecatrienoyl,2-(7Z,10Z)-hexadecadienoyl, 18:3(9Z,12Z,15Z)/16:2(7Z,10Z)) <=> Galactose + Monogalactosyldiacylglycerol (1-(9Z,12Z,15Z)-octadecatrienoyl,2-(7Z,10Z)-hexadecadienoyl, 18:3(9Z,12Z,15Z)/16:2(7Z,10Z)) (rxn34910)
- H2O + Digalactosyldiacylglycerol (1-(9Z,12Z,15Z)-octadecatrienoyl,2-(4Z,7Z,10Z)-hexadecatrienoyl, 18:3(9Z,12Z,15Z)/16:3(4Z,7Z,10Z)) <=> Galactose + Monogalactosyldiacylglycerol (1-(9Z,12Z,15Z)-octadecatrienoyl,2-(4Z,7Z,10Z)-hexadecatrienoyl, 18:3(9Z,12Z,15Z)/16:3(4Z,7Z,10Z)) (rxn34911)
- H2O + Digalactosyldiacylglycerol (1-(9Z,12Z,15Z)-octadecatrienoyl,2-(7Z,10Z,13Z)-hexadecatrienoyl, 18:3(9Z,12Z,15Z)/16:3(7Z,10Z,13Z)) <=> Galactose + Monogalactosyldiacylglycerol (1-(9Z,12Z,15Z)-octadecatrienoyl,2-(7Z,10Z,13Z)-hexadecatrienoyl, 18:3(9Z,12Z,15Z)/16:3(7Z,10Z,13Z)) (rxn34912)
- H2O + Digalactosyldiacylglycerol (1-(9Z,12Z,15Z)-octadecatrienoyl,2-(4Z,7Z,10Z,13Z)-hexadecatetraenoyl, 18:3(9Z,12Z,15Z)/16:4(4Z,7Z,10Z,13Z)) <=> Galactose + Monogalactosyldiacylglycerol (1-(9Z,12Z,15Z)-octadecatrienoyl,2-(4Z,7Z,10Z,13Z)-hexadecatetraenoyl, 18:3(9Z,12Z,15Z)/16:4(4Z,7Z,10Z,13Z)) (rxn34913)
- H2O + 2,3-Di-O-acyl-1-O-(6-O-alpha-D-galactosyl-beta-D-galactosyl)-D- glycerol <=> Galactose + MGDG (rxn39463)
- H2O + Globotriaosylceramide <=> Galactose + LacCer (rxn39559)
- H2O + Ga2-Cer <=> Galactose + Cerebroside (rxn39604)
- H2O + McOse3Cer <=> Galactose + LacCer (rxn39615)
- H2O + (Gal)1(*)2 <=> Galactose (rxn39649)
- H2O + Beta-Galactofuranosides <=> Galactose + Non-Galactosylated-Galactose-Acceptors (rxn41157, EC 3.2.1.146)
- H2O + 3,6-anhydro-alpha-L-galactopyranosyl-(1->3)-D-galactose <=> Galactose + 3,6-anhydro-alpha-L-galactopyranose (rxn41483)
- H2O + Neoagaro-oligosaccharides <=> Galactose + 3,6-anhydro-alpha-L-galactopyranose + agarobiose (rxn41793)
- H2O + Trihexosylceramide <=> Galactose + Lactosyl-Ceramides (rxn42968, EC 3.2.1.47)
- H2O + Beta-D-Galactosides <=> Galactose + Non-Galactosylated-Galactose-Acceptors (rxn43146)
- Plant-Arabinogalactans-II <=> Galactose + D-Mannose + L-Fucose + L-Arabinofuranose + GLUCURONATE (rxn43385)
- H2O + A-GALACTOSYLCERAMIDE <=> Galactose + Ceramide (rxn43529, EC 3.2.1.46)
- Rhamnogalacturonans-I <=> Galactose + D-Galacturonate + L-Rhamnose + L-Arabinofuranose (rxn43579)
- H2O + 4-Nitrophenol-alpha-D-galactopyranoside <=> Galactose + PNP (rxn44483)
- 2 H2O + XLLG xyloglucan oligosaccharide => 2 Galactose + XXXG xyloglucan oligosaccharide (rxn45012)
- H2O + XXLG xyloglucan oligosaccharide <=> Galactose + XXXG xyloglucan oligosaccharide (rxn45200)
- H2O + (1->3)-beta-D-galactobiose <=> 2 Galactose (rxn46315)
- H2O + 4-nitrophenyl-alpha-D-galactopyranoside <=> Galactose + PNP (rxn46518)
- H2O + (1,6)-beta-galactobiose <=> 2 Galactose (rxn47251)
- H2O + XLXG xyloglucan oligosaccharide <=> Galactose + XXXG xyloglucan oligosaccharide (rxn47944)
- H2O + 5-O-(Indol-3-ylacetyl-myo-inositol) D-galactoside <=> Galactose + Indole-3-acetyl-myo-inositol (rxn48448)
- H2O + Cerebroside <=> Galactose + an N-acylsphing-4-enine (rxn48899)
- H2O + a D-galactosylceramide <=> Galactose + an N-acyl-sphingoid base (rxn51726)
- H2O + Psychosine <=> Galactose + Sphingoid (rxn51823)
- H2O + globoside Gb3Cer <=> Galactose + beta-D-galactosyl-(1->4)-beta-D-glucosyl-(1<->1)-ceramide (rxn52539)
- H2O + ganglioside GM1 (d18:1(4E)/18:0) <=> Galactose + ganglioside GM2 (d18:1(4E)/18:0) (rxn52543)
- H2O + beta-D-galactosyl-(1->4)-beta-D-glucosyl-(1<->1)-ceramide <=> Galactose + Glucosyl-ceramides (rxn52545)
- H2O + beta-D-galactosyl-(1<->1')-N-octadecanoylsphing-4-enine <=> Galactose + N-octadecanoylsphing-4-enine (rxn54639)
- H2O + alpha-D-Gal-(1->6)-beta-D-Man-(1->4)-beta-D-Man-(1->4)-D-Man <=> Galactose + beta-D-Man-(1->4)-beta-D-Man-(1->4)-D-Man (rxn56898)
- H2O + beta-D-Man-(1->4)-[alpha-D-Gal-(1->6)]-beta-D-Man-(1->4)-beta-D-Man-(1->4)-D-Man <=> Galactose + beta-D-Man-(1->4)-beta-D-Man-(1->4)-beta-D-Man-(1->4)-D-Man (rxn56901)
- Galactose [outside] + 2 Na+ [outside] <=> Galactose [inside] + 2 Na+ [inside] (rxn56934)
- H2O + alpha-L-fucopyranosyl-(1->6)-D-galactopyranose <=> Galactose + L-Fucose (rxn57016)
- H2O + Type-1-B-antigen <=> Galactose + Type-1-H-Antigen (rxn57610)
- H2O + beta-D-galactosyl-(1<->1')-N-hexadecanoylsphingosine <=> Galactose + sphing-4-enine-16-ceramide (rxn58639)
- H2O + a Galili antigen <=> Galactose + 1,3-beta-D-Galactosyl-N-acetyl-D-glucosaminyl-R (rxn59403)
- H2O + beta-D-glucosyl-(1<->1')-N-hexadecanoylsphinganine <=> Galactose + C16 dihydroceramide (rxn59786)
- H2O + Galactosyl-fucosyl-galactosyl-R <=> Galactose + alpha-L-Fucosyl-(1->2)-D-galactosyl-R (rxn60366)
- H2O + beta-D-galactosyl-(1<->1')-N-hexadecanoylsphinganine <=> Galactose + C16 dihydroceramide (rxn60550)
- Phosphate + beta-D-glucosyl-(1->4)-D-galactose <=> Glucose-1-phosphate + Galactose (rxn60627)
- H2O + beta-Gal-(1->6)-beta-Gal-(1->6)-Gal <=> Galactose + (1,6)-beta-galactobiose (rxn60630)
- Galactose <=> Galactose (rxn60749)
- H2O + beta-1-3-Galactans <=> Galactose + beta-1-3-Galactans (rxn60816)
- H2O + beta-1-6-Galactan <=> Galactose + beta-1-6-Galactan (rxn60817)
- H2O + beta-1-4-Galactan <=> Galactose + beta-1-4-Galactan (rxn60818)
Consumed in:
- ATP + Galactose <=> ADP + H+ + D-Galactose 1-phosphate (rxn00808, EC 2.7.1.6)
- NAD + Galactose <=> NADH + H+ + D-Galactono-1,4-lactone (rxn00810, EC 1.1.1.48)
- NADP + Galactose <=> NADPH + H+ + D-Galactono-1,5-lactone (rxn00812, EC 1.1.1.120, 1.1.1.359)
- NADP + Galactose <=> NADPH + H+ + D-Galactono-1,4-lactone (rxn00813, EC 1.1.1.120, 1.1.1.48)
- H2O + O2 + Galactose => H2O2 + H+ + D-Galactonate (rxn00814, EC 1.1.3.9)
- O2 + Galactose => H2O2 + D-galacto-Hexodialdose (rxn00815, EC 1.1.3.9)
- NADP + Galactose <=> NADPH + H+ + D-Galactonolactone (rxn07185, EC 1.1.1.120)
- Galactose => H2O + Galactomannan (rxn09983, EC 3.2.1.22)
- Phosphoenolpyruvate [inside] + Galactose [outside] => Pyruvate [inside] + 6-Phospho-D-galactose [inside] (rxn11342)
- NADH + H+ + Galactose <=> NAD + Dulcose (rxn11551, EC 1.1.1.21)
- NADPH + H+ + Galactose <=> NADP + Dulcose (rxn11552, EC 1.1.1.21)
- NAD + Galactose <=> NADH + H+ + D-Galactono-1,5-lactone (rxn12185, EC 1.1.1.121, 1.1.1.48)
- 0.146 Sucrose + 0.111 D-Fructose + 0.067 D-Ribose + 0.055 Galactose + 0.055 D-Mannose + 0.086 UDPgalacturonate + 0.278 alpha-D-Glucose + 2.33 Hemicellulose <=> Carbohydrates (rxn31587)
- 0.144 Galactose + 0.3 D-Mannose + 1.248 Xylose + 0.166 Glucuronate + 0.548 D-Arabinose + 0.166 D-Galacturonate + 3.253 alpha-D-Glucose <=> Hemicellulose (rxn31594)
- Galactose <=> alpha-D-Galactose (rxn40368)
- H+ [inside] + Galactose [outside] + PTSH-PHOSPHORYLATED [inside] <=> 6-Phospho-D-galactose [inside] + Protein-Histidines [inside] (rxn41428, EC 2.7.1.204)
- Galactose + NAD-P-OR-NOP <=> H+ + D-Galactono-1,5-lactone + NADH-P-OR-NOP (rxn42830)
- O2 + Galactose => H2O2 + D-Galactono-1,5-lactone (rxn44965, EC 1.1.3.5)
- NADP + Galactose <=> NADPH + H+ + 3-Keto-beta-D-galactose (rxn45925)
- H+ [inside] + Galactose [outside] + PTSH-PHOSPHORYLATED [inside] <=> Protein-Histidines [inside] + aldehydo-D-galactose 6-phosphate [inside] (rxn48145)
- Galactose [outside] + N(pros)-phospho-L-histidyl-[protein] [inside] <=> 6-Phospho-D-galactose [inside] + L-histidyl-[protein] [inside] (rxn52778)
- NADP + Galactose <=> NADPH + H+ + 3-dehydro-D-galactopyranose (rxn57168)
- Galactose + 2 Cytochromes-C-Oxidized <=> 2 H+ + 2 Cytochromes-C-Reduced + 3-dehydro-D-galactopyranose (rxn57314)